Meta-dimensional data integration identifies critical pathways for susceptibility, tumorigenesis and progression of endometrial cancer
Meta-dimensional data integration identifies critical pathways for susceptibility, tumorigenesis and progression of endometrial cancer. Runmin Wei, et al. Oncotarget. 2016 Aug 23;7(34):55249-55263. PMC5342415, F3

Genes (blue) are mapped from contributing SNPs in PLINK set-based test. The significance level of a gene or pathway (red) is represented by the size of the node, based on the log0.05 transformed. Genes with pink outlines are significant with empirical p-value < 0.05.

Automatic matches of the figure's words to Homo sapiens gene names (unchecked): MGST3, GPX7, GGT7, NFATC1, PRKAR1B, SMS, PRKACB, NCAPD2, CD4, MGST1, GSTT2, XRCC2, BLM, GSTM2, CCNB1, AKAP8, POLD1, RPA1, BRCA2, RRM2B, DEGS2, SGMS2, CR2, IL4R, NDUFS2, ATR, CHEK2, TP73, SNCA, TSC2, CERK, SGPL1, ASAH1, SMPD1, PTPRC, SDHCP5, CCND2, GP1BB, TNR, CD47, GTF2F1, RB1, CD247, ITGB2, COL2A1, LAMB3, STON1, ITGB5, FN1, GTF2F2, GTF2H4, TAF4B, TFDP1, TBP, CDKN2D, PIK3R1, PLG, TAF10, SLC23A2, F7, PLA2G2F, PLA2G4A, PIK3CG, APP, ARFIP2, FGA, ACOX1, WASF1, PLA2G2E, VAV1, NCF2, F10, FGB, F2R, FGG, KLKB1
